MNXR159152: Lecithin-Cholesterol Acyltransferase, Formation of 1-Linoleoylglycerophosphoethanolamine (Delta 9, 12)

Reaction: Cholesterol ester (from FULLR2) + 1-Linoleoylglycerophosphoethanolamine (Delta 9,12) = phosphatidylethanolamine + cholesterol
Not balanced or not checked.

The same reaction in each source database:
- BiGG LCAT9e (Lecithin-Cholesterol Acyltransferase, Formation of 1-Linoleoylglycerophosphoethanolamine (Delta 9, 12)): Cholesterol ester (from FULLR2) + 1-Linoleoylglycerophosphoethanolamine (Delta 9,12) = Chsterol c + Phosphatidylethanolamine (homo sapiens)
